11-nor-delta(9)-tetrahydrocannabinol-9-carboxylic acid
Rattus norvegicus, Comparative Toxicogenomics Database, MeSH C016780

Interactions in context:
- 11-nor-delta(9)-tetrahydrocannabinol-9-carboxylic acid inhibits the reaction [Norepinephrine results in increased activity of AANAT protein] (PMID 16805813)
- 11-nor-delta(9)-tetrahydrocannabinol-9-carboxylic acid affects the folding of and results in increased stability of FABP1 protein (PMID 30232874)

Effects on cell and tissue processes:
- 11-nor-delta(9)-tetrahydrocannabinol-9-carboxylic acid inhibits the reaction [[Norepinephrine results in increased melatonin biosynthetic process] which results in increased abundance of Melatonin], in Pineal Gland (PMID 16805813)
